Hydroxy-fatty-acids (cpd36886) in ModelSEED biochemistry

Synonyms: a hydroxylated fatty acid

MetaCyc Hydroxy-fatty-acids

Formed in:
- NADPH + H+ + Hydroperoxy-Fatty-Acids <=> H2O + NADP + Hydroxy-fatty-acids (rxn43238, EC 1.11.1.22)
Consumed in:
- UDP-glucose + Hydroxy-fatty-acids <=> UDP + H+ + Beta-D-Glucosyloxy-FAs (rxn43507)